ubiquinone metabolic process (GO:0006743)
Organism: Schizosaccharomyces pombe
Type: Gene Ontology causal activity model
PMID: 38425362 COQ9 has been shown to facilitate COQ7 activity in vivo38,39. Consistently, addition of COQ9 increased catalytic efficiency by 1.5-fold, substantiating its role for COQ7 function (Fig. 5b and Extended Data Fig. 2).
PMID: 38425362 . We therefore hypothesized that COQ8B could act as a COQ3 kinase. Intact protein MS validated this idea: COQ3, but not COQ6, is phosphorylated by COQ8B at multiple sites (Supplementary Fig. 13). This finding resonates with the work by Clarke and co-workers demonstrating that yeast mitochondrial Coq3 is phosphorylated48. Consistent with the increased activities for COQ6:COQ3, we noticed that this pair stimulates ATPase activity of COQ8B by ten-fold
Gene products: SPBC16A3.02c, arh1, azr1, coq10, coq11, coq12, coq3, coq4, coq5, coq6, coq7, coq8, coq9, dlp1, dps1, etp1, pos5, ppt1

Steps, upstream to downstream:
1. all-trans-decaprenyl-diphosphate synthase activity, enabled by dps1 [evidence: GO_REF:0000116]
   2-trans,6-trans-farnesyl diphosphate(3-) (located in mitochondrial inner membrane) + isopentenyl diphosphate(3-) (located in mitochondrial matrix) => all-trans-polyprenyl diphosphate (located in mitochondrial inner membrane) [GO_REF:0000116]
   occurs in: mitochondrial inner membrane [GO_REF:0000111]
   part of: ubiquinone biosynthetic process [GO_REF:0000033, PMID 16262699]
   provides input for step 5 (ppt1 4-hydroxybenzoate polyprenyltransferase activity) [evidence: GO_REF:0000116]
2. all-trans-decaprenyl-diphosphate synthase activity, enabled by dlp1 [direct assay: PMID 14519123]
   2-trans,6-trans-farnesyl diphosphate(3-) (located in mitochondrial inner membrane) + isopentenyl diphosphate(3-) (located in mitochondrial matrix) => all-trans-polyprenyl diphosphate (located in mitochondrial inner membrane) [PMID 14519123]
   occurs in: mitochondrial inner membrane [GO_REF:0000051]
   part of: ubiquinone biosynthetic process [GO_REF:0000033, PMID 16262699]
   provides input for step 5 (ppt1 4-hydroxybenzoate polyprenyltransferase activity)
3. flavin reductase (NADH) activity, enabled by coq12 [direct assay: PMID 37156397]
   NAD(1-) (located in mitochondrial matrix) => NADH(2-) (located in mitochondrial matrix) [PMID 37156397]
   occurs in: mitochondrion [PMID 16823372, PMID 37156397]
   part of: ubiquinone biosynthetic process [PMID 37156397]
   is constitutively upstream of step 4 (protein activity)
4. activity of protein
   occurs in: mitochondrion
   output: 4-hydroxybenzoate (located in mitochondrial matrix)
   part of: ubiquinone biosynthetic process
5. 4-hydroxybenzoate polyprenyltransferase activity, enabled by ppt1 [biological aspect of ancestor, experimental: GO_REF:0000033, PMID 17069919]
   input: 4-hydroxybenzoate (located in mitochondrial matrix); all-trans-polyprenyl diphosphate (located in mitochondrial inner membrane) [GO_REF:0000033, PMID 17069919]
   occurs in: mitochondrial inner membrane [GO_REF:0000033, PMID 11092853]
   part of: ubiquinone biosynthetic process [GO_REF:0000033]
   provides input for step 8 (coq6 4-hydroxy-3-all-trans-polyprenylbenzoate oxygenase activity) [biological aspect of ancestor, experimental: GO_REF:0000033, PMID 17069919]
6. ferredoxin-NADP+ reductase activity, enabled by arh1 [direct assay: PMID 18399988, PMID 21536008]
   input: NADP(3-) (located in mitochondrial matrix) [PMID 18399988, PMID 21536008]
   occurs in: mitochondrial inner membrane [GO_REF:0000024]
   part of: ubiquinone biosynthetic process [GO_REF:0000024]
   provides input for step 7 (etp1 electron transfer activity) [direct assay: PMID 18399988]
7. electron transfer activity, enabled by etp1 [sequence orthology: GO_REF:0000024]
   occurs in: mitochondrial inner membrane [PMID 11248251]
   part of: ubiquinone biosynthetic process [GO_REF:0000024]
   provides input for step 8 (coq6 4-hydroxy-3-all-trans-polyprenylbenzoate oxygenase activity) [sequence orthology: GO_REF:0000024]; step 18 (coq6 2-methoxy-6-polyprenolphenol 4-hydroxylase activity) [sequence orthology: GO_REF:0000024]
8. 4-hydroxy-3-all-trans-polyprenylbenzoate oxygenase activity, enabled by coq6 [evidence: GO_REF:0000116]
   occurs in: extrinsic component of mitochondrial inner membrane [GO_REF:0000111]
   part of: ubiquinone biosynthetic process [GO_REF:0000033, PMID 24911838]
   provides input for step 16 (coq3 polyprenyldihydroxybenzoate methyltransferase activity) [evidence: GO_REF:0000116]
9. transmembrane transporter activity, enabled by protein
   2-trans,6-trans-farnesyl diphosphate(3-) (located in cytosol) => 2-trans,6-trans-farnesyl diphosphate(3-) (located in mitochondrial inner membrane)
   occurs in: mitochondrial inner membrane
   part of: ubiquinone biosynthetic process
10. transmembrane transporter activity, enabled by protein
   isopentenyl diphosphate(3-) (located in cytosol) => isopentenyl diphosphate(3-) (located in mitochondrial matrix) [PMID 14519123]
   occurs in: mitochondrial outer membrane
   part of: ubiquinone biosynthetic process
11. protein serine/threonine phosphatase activity, enabled by azr1 [biological aspect of ancestor, sequence similarity: GO_REF:0000033, PMID 30267671]
   occurs in: mitochondrial matrix [GO_REF:0000024]
   part of: positive regulation of ubiquinone biosynthetic process [PMID 23940037]
   directly positively regulates (+) step 22 (coq7 3-demethoxyubiquinone 3-hydroxylase (NADH) activity) [biological aspect of ancestor, sequence similarity: GO_REF:0000033, PMID 30267671]
12. protein kinase activity, enabled by coq8 [author statement supported by traceable reference: PMID 38425362]
   occurs in: extrinsic component of mitochondrial inner membrane [GO_REF:0000024]
   part of: ubiquinone biosynthetic process [PMID 14695938]
   directly positively regulates (+) step 16 (coq3 polyprenyldihydroxybenzoate methyltransferase activity) [author statement supported by traceable reference: PMID 38425362]
13. kinase activity, enabled by coq8 [sequence orthology: GO_REF:0000024]
   occurs in: extrinsic component of matrix side of mitochondrial inner membrane [GO_REF:0000024]
   part of: ubiquinone biosynthetic process [GO_REF:0000033, PMID 24911838, PMID 8668131]
   directly positively regulates (+) step 23 (coq3 3-demethylubiquinol 3-O-methyltransferase activity) [sequence orthology: GO_REF:0000024]
14. NAD+ kinase activity, enabled by pos5
   occurs in: mitochondrial matrix [GO_REF:0000033]
   output: NADP(3-) (located in mitochondrial matrix)
   part of: NADP+ biosynthetic process [GO_REF:0000002, GO_REF:0000024, GO_REF:0000117]
15. NADPH dehydrogenase (quinone) activity, enabled by SPBC16A3.02c [sequence orthology: GO_REF:0000024]
   occurs in: mitochondrion [GO_REF:0000024]
   part of: ubiquinone biosynthetic process [GO_REF:0000024]
   provides input for step 16 (coq3 polyprenyldihydroxybenzoate methyltransferase activity) [sequence orthology: GO_REF:0000024]
16. polyprenyldihydroxybenzoate methyltransferase activity, enabled by coq3 [biological aspect of ancestor, evidence: GO_REF:0000033, GO_REF:0000116]
   occurs in: extrinsic component of mitochondrial inner membrane [GO_REF:0000111]
   part of: ubiquinone biosynthetic process [PMID 24911838]
   is causally upstream of, positive effect (+) step 17 (coq4 4-hydroxy-3-methoxy-5-polyprenylbenzoate decarboxylase activity) [biological aspect of ancestor, evidence: GO_REF:0000033, GO_REF:0000116]
17. 4-hydroxy-3-methoxy-5-polyprenylbenzoate decarboxylase activity, enabled by coq4 [sequence orthology: GO_REF:0000024]
   occurs in: extrinsic component of mitochondrial inner membrane [GO_REF:0000111]
   part of: ubiquinone biosynthetic process [PMID 24911838]
   provides input for step 18 (coq6 2-methoxy-6-polyprenolphenol 4-hydroxylase activity)
18. 2-methoxy-6-polyprenolphenol 4-hydroxylase activity, enabled by coq6 [sequence similarity: PMID 38425362]
   occurs in: extrinsic component of mitochondrial inner membrane [GO_REF:0000111]
   part of: ubiquinone biosynthetic process [GO_REF:0000033, PMID 24911838]
   provides input for step 19 (coq5 2-methoxy-6-polyprenyl-1,4-benzoquinol methyltransferase activity) [sequence similarity: PMID 38425362]
19. 2-methoxy-6-polyprenyl-1,4-benzoquinol methyltransferase activity, enabled by coq5 [biological aspect of ancestor: GO_REF:0000033]
   occurs in: extrinsic component of mitochondrial inner membrane [GO_REF:0000104]
   output: 2-decaprenyl-6-methoxy-3-methylhydroquinone (located in matrix side of mitochondrial inner membrane) [GO_REF:0000033]
   part of: ubiquinone biosynthetic process [PMID 24911838]
20. monooxygenase activity, enabled by protein
   2-decaprenyl-6-methoxy-3-methylhydroquinone (located in matrix side of mitochondrial inner membrane) => 2-methoxy-5-methyl-6-all-trans-polyprenylbenzoquinone (located in matrix side of mitochondrial inner membrane)
   occurs in: mitochondrial matrix
   part of: ubiquinone biosynthetic process
21. activity of coq9 [author statement supported by traceable reference: PMID 38425362]
   occurs in: mitochondrial inner membrane [GO_REF:0000033]
   part of: ubiquinone biosynthetic process [GO_REF:0000033, PMID 24911838]
   directly positively regulates (+) step 22 (coq7 3-demethoxyubiquinone 3-hydroxylase (NADH) activity) [author statement supported by traceable reference: PMID 38425362]
22. 3-demethoxyubiquinone 3-hydroxylase (NADH) activity, enabled by coq7 [mutant phenotype: PMID 18808426]
   input: 2-methoxy-5-methyl-6-all-trans-polyprenylbenzoquinone (located in matrix side of mitochondrial inner membrane) [GO_REF:0000033, PMID 18808426]
   occurs in: extrinsic component of matrix side of mitochondrial inner membrane [GO_REF:0000111]
   part of: ubiquinone biosynthetic process [PMID 18808426]
   provides input for step 23 (coq3 3-demethylubiquinol 3-O-methyltransferase activity) [biological aspect of ancestor, mutant phenotype: GO_REF:0000033, PMID 18808426]
23. 3-demethylubiquinol 3-O-methyltransferase activity, enabled by coq3 [evidence: GO_REF:0000116]
   occurs in: extrinsic component of mitochondrial inner membrane [GO_REF:0000104]
   output: coenzyme Q10 (located in matrix side of mitochondrial inner membrane) [GO_REF:0000051]
   part of: ubiquinone biosynthetic process [GO_REF:0000033, PMID 24911838]
24. molecular carrier activity, enabled by coq10 [sequence orthology: GO_REF:0000024]
   coenzyme Q10 (located in matrix side of mitochondrial inner membrane) => coenzyme Q10 (located in mitochondrial inner membrane)
   occurs in: mitochondrial inner membrane [GO_REF:0000024]
   part of: ubiquinone metabolic process [GO_REF:0000024]
25. activity of coq11 [no data found: GO_REF:0000015]
   occurs in: mitochondrial matrix [GO_REF:0000024]
   part of: ubiquinone biosynthetic process [GO_REF:0000033, PMID 37156397]